1-cyclopropyl-3-(3-(5-morpholin-4-ylmethyl-1H-benzoimidazol-2-yl)-1H-pyrazol-4-yl)urea
Mus musculus, Comparative Toxicogenomics Database, MeSH C535237

1-cyclopropyl-3-(3-(5-morpholin-4-ylmethyl-1H-benzoimidazol-2-yl)-1H-pyrazol-4-yl)urea results in decreased phosphorylation of protein:
- Aurkb, Stat5b (PMID 29200404)

Effects on cell and tissue processes:
- 1-cyclopropyl-3-(3-(5-morpholin-4-ylmethyl-1H-benzoimidazol-2-yl)-1H-pyrazol-4-yl)urea results in increased negative regulation of cell population proliferation, in T-Lymphocytes, Cells, Cultured (PMID 29200404)
